Reaction: N-Acetoacetyl-L-Ile-SNAC <-> Tenuazonic acid + N-Acetylcysteamine (SABIO-RK)

Pyricularia oryzae: tenuazonic acid synthetase (EC 6.3.2.50), TAS1 (G4N137). Source: Unique features of the ketosynthase domain in a nonribosomal peptide synthetase-polyketide synthase hybrid enzyme, tenuazonic acid synthetase 1 (PMID 32565425).
  - N-Acetoacetyl-L-Ile-SNAC => Tenuazonic acid + N-Acetylcysteamine